MNXR172412: reaction in the MetaNetX namespace

Reaction: mTOR_Raptor_FKBP38 (MNXM1099890) + RhebGTP (MNXM1099892) = mTOR_Raptor_FKBP38_RhebGTP (MNXM1099891)
Not balanced or not checked.

The same reaction in each source database:
- SABIO-RK 14566: mTOR_Raptor_FKBP38 + RhebGTP = mTOR_Raptor_FKBP38_RhebGTP
